Pathway figure: Bacterial elicitation and evasion of plant innate immunity
Paper: Bacterial elicitation and evasion of plant innate immunity. Robert B. Abramovitch, et al. Nat Rev Mol Cell Biol. ;7(8):601-611. PMC2842591, Figure 2
Candidate Homo sapiens genes, from OCR of the figure and alias matching: IRF6, MAPK14, MAPK1, C1QB, C1S, C1QC, MAPK13, MAPK3, MAPK8, MAPK10, C1QA, C1R, EFNA5, MAPK11, MAPK12, TUFM, MAPK9

Caption: Plants possess plasma-membrane-localized pattern recognition receptors (PRRs) that consist of an extracellular leucine-rich repeat (LRR) domain and a cytoplasmic serine/threonine kinase domain. In Arabidopsis, FLS2 and elongation factor Tu (EF-Tu) receptor (EFR) are PRRs that recognize the flg22 peptide of flagellin or the elf18 peptide of EF-Tu, respectively ,,,,. Other bacterial elicitors such as lipopolysaccharide (LPS), harpins, and cold-shock protein have been identified,,,. PRR activation triggers signalling events that lead to the upregulation of over 300 plant genes,,,. A complete mitogen-activated protein kinase (MAPK) pathway and several WRKY transcription factors that function downstream of FLS2 and induce the expression of genes such as FRK1 and NHO1 have been identified. Phenotypes that are associated with activated basal defences include cell wall fortifications and the production of reactive oxygen species (ROS) and nitrogen species (NO). Delivery of effector proteins through the type III secretion system (T3SS) into plant cells is one strategy that is used by bacteria to suppress PRR-mediated defences. As many as 16 effectors have been identified that suppress basal defences,–,. The model highlights the effector AvrPto that is required for suppressing the recognition of flg22 and other pathogen-associated molecular patterns (PAMPs),. In Arabidopsis, AvrPto functions upstream of MAPK kinase kinase (MAPKKK), indicating that it targets components that function early on in the PRR pathway. The residue I96, which resides within an extended Ω-loop, is required for the basal defence suppression of AvrPto in Arabidopsis. See text for more details.
